MNXR149967: reaction in the MetaNetX namespace

Reaction: 4-Ketomyxol (MNXM6895) = Myxol (MNXM736626)
Not balanced or not checked.

The same reaction in each source database:
- KEGG R07549: Myxol <=> 4-Ketomyxol
